Relations of Homo sapiens PLXNB1 in Comparative Toxicogenomics Database, through Pathway Commons
Pathway Commons computed the links between genes from records about chemicals. Many just mean that two genes share a chemical or a treatment in the cited papers.

PLXNB1 has its expression controlled by INS [PMID 28628672].
PLXNB1 has its state changed by AQP7 [PMID 11972053, 32406909]; AQP9 [PMID 11972053, 19341753, 32406909]; AS3MT [PMID 28537708, 32406909]; CTSL [PMID 23968587, 32406909]; GSTO1 [PMID 16930657, 32406909]; PNP [PMID 12928150, 19248796, 32406909]; SLCO1B1 [PMID 16479312, 32406909].
PLXNB1 is affected by 2-methylcholine [PMID 21179406]; 3-isobutyl-1-methyl-7H-xanthine [PMID 28628672]; 4,4'-sulfonyldiphenol [PMID 28628672, 31945527]; Aflatoxin B2 alpha [PMID 30157460]; CGP 52608 [PMID 28238834]; N-methyl-4-phenylpyridinium [PMID 25234470]; acrolein [PMID 32845096]; acrylamide [PMID 32763439]; aflatoxin B1 [PMID 27153756]; arsenite(3-) [PMID 32406909]; atrazine [PMID 22378314]; benzo[a]pyrene [PMID 27901495]; bisphenol A [PMID 31601247, 36232920]; bisphenol F [PMID 28628672]; butanal [PMID 26079696]; cisplatin [PMID 27392435]; cobalt dichloride [PMID 19320972]; copper(II) sulfate [PMID 19549813]; cyclosporin A [PMID 20106945]; dexamethasone [PMID 28628672]; genistein [PMID 16705744]; indometacin [PMID 28628672]; methotrexate [PMID 17400583, 21678067]; ozone [PMID 32845096]; paracetamol [PMID 21420995, 29067470, 33387578].
PLXNB1 is affected by phenobarbital [PMID 19159669, 23091169]; silicon dioxide [PMID 25895662]; temozolomide [PMID 31758290]; valproic acid [PMID 29154799].
PLXNB1 is in a complex with G3BP1; RORA.